Altered gene expression, NF-kB dependent Interleukin-6 pathway
Key event 1921, AOP-Wiki

Level of organisation: Molecular

Part of:
- Aryl hydrocarbon receptor activation leading to lung fibrosis through IL-6 toxicity pathway (AOP 415, as key event)
- Aryl hydrocarbon receptor activation leading to lung cancer through IL-6 toxicity pathway (AOP 416, as key event)